Cyp2a5 (MGI:MGI:88597)
Organism: Mus musculus
Type: Gene Ontology causal activity model

Annotated activities:
- Cyp2a5 acts causally upstream of or within heme metabolic process [direct assay: PMID 16183037]
- Cyp2a5 acts causally upstream of or within cellular response to cadmium ion [direct assay: PMID 16183037]